# (S)-beta-macrocarpene lyase (decyclizing)
KEGG reaction R09625

## Equation
(S)-beta-Bisabolene <=> (S)-beta-Macrocarpene

## Compounds
- (S)-beta-Bisabolene (C16775, C15H24)
- (S)-beta-Macrocarpene (C19752, C15H24)

## Substrate-product pairs
- (S)-beta-Bisabolene / (S)-beta-Macrocarpene (RC02588)

## Pathways
- Sesquiterpenoid and triterpenoid biosynthesis (map00909)

## Enzymes
- (S)-beta-macrocarpene synthase (EC 5.5.1.17)

## Orthologs
- (S)-beta-macrocarpene synthase (TPS6_11, K15797)

## Cross-references
- RHEA: 28285
